MNXR166581: GDP-Man:Man1GlcNAc2-PP-dolichol alpha-1,3-mannosyltransferase

Reaction: GDP + an alpha-D-Man-(1->3)-beta-D-Man-(1->4)-beta-D-GlcNAc-(1->4)-alpha-D-GlcNAc-diphospho-di-trans,poly-cis-dolichol = GDP-alpha-D-mannose + a beta-D-Man-(1->4)-beta-D-GlcNAc-(1->4)-alpha-D-GlcNAc-diphospho-di-trans,poly-cis-dolichol
Not balanced or not checked.
Compounds:
- GDP (MNXM1103285; chebi:58189), C10H12N5O11P2, charge -3, SMILES NC1=NC2=C(N=CN2[C@@H]2O[C@H](COP(=O)([O-])OP(=O)([O-])[O-])[C@@H](O)[C@H]2O)C(=O)N1
- an alpha-D-Man-(1->3)-beta-D-Man-(1->4)-beta-D-GlcNAc-(1->4)-alpha-D-GlcNAc-diphospho-di-trans,poly-cis-dolichol (MNXM1560883; rheaP:19513)
- GDP-alpha-D-mannose (MNXM1104188; chebi:57527), C16H23N5O16P2, charge -2, SMILES NC1=NC2=C(N=CN2[C@@H]2O[C@H](COP(=O)([O-])OP(=O)([O-])O[C@H]3O[C@H](CO)[C@@H](O)[C@H](O)[C@@H]3O)[C@@H](O)[C@H]2O)C(=O)N1
- a beta-D-Man-(1->4)-beta-D-GlcNAc-(1->4)-alpha-D-GlcNAc-diphospho-di-trans,poly-cis-dolichol (MNXM1560881; rheaP:19511)
EC numbers: 2.4.1.132 (GDP-Man:Man1GlcNAc2-PP-dolichol alpha-1,3-mannosyltransferase)

The same reaction in each source database:
- Rhea 29515: a beta-D-Man-(1->4)-beta-D-GlcNAc-(1->4)-alpha-D-GlcNAc-diphospho-di-trans,poly-cis-dolichol + GDP-alpha-D-mannose = an alpha-D-Man-(1->3)-beta-D-Man-(1->4)-beta-D-GlcNAc-(1->4)-alpha-D-GlcNAc-diphospho-di-trans,poly-cis-dolichol + GDP + H(+)
